Summary of signaling pathways for cPLA2A activation and eicosanoid production stimulated by engagement of C
Pathways Regulating Cytosolic Phospholipase A2 Activation and Eicosanoid Production in Macrophages by Candida albicans. Saritha Suram, et al. J Biol Chem. 2010 Oct 1;285(40):30676-30685. PMC2945562, F8

Summary of signaling pathways for cPLA2α activation and eicosanoid production stimulated by engagement of C. albicans cell wall components with receptors in resident peritoneal macrophages. Our results suggest that β-glucans (green) and mannans (orange) of the C. albicans cell wall engage Dectin-1 and -2 on mouse peritoneal macrophages to promote increases in [Ca2+]i and activation of MAPKs, respectively. MyD88, through an as yet unidentified receptor, also contributes to the early activation of MAPKs and phosphorylation of cPLA2α on Ser-505. Calcium binds to the N-terminal C2 domain on cPLA2α and promotes translocation of cPLA2α from the cytosol to intracellular membrane to access phospholipid substrate. Phosphorylation on Ser-505 enhances the release of AA by increasing the catalytic activity of cPLA2α. Dectin-1, -2, and MyD88 contribute to the early release of eicosanoids, but the MyD88 pathway is preferentially used to mediate COX2 expression and the late response of eicosanoid production in resident peritoneal macrophages.

Candidate Homo sapiens genes, from OCR of the figure and alias matching: SYK, CAT, MT-CO1, MT-CO2, MYD88
